gamma-guanidinobutyric acid
Mus musculus, Comparative Toxicogenomics Database, MeSH C001317

Effects on cell and tissue processes:
- [2-chloroethyl ethyl sulfide affects metabolic process] which results in decreased abundance of gamma-guanidinobutyric acid, in Plasma (PMID 34534560)
